Left side:
- D-glyceraldehyde: CHEBI:17378; formula C3H6O3, charge 0; SMILES O=C[C@H](O)CO
- 3-hydroxypyruvate: CHEBI:17180; formula C3H3O4, charge -1; SMILES O=C([O-])C(=O)CO
Right side:
- 2-dehydro-D-galactonate: CHEBI:28023; formula C6H9O7, charge -1; SMILES O=C([O-])C(=O)[C@@H](O)[C@@H](O)[C@H](O)CO
Reaction SMILES (left to right): [H]C(=O)[C@H](O)CO.O=C([O-])C(=O)CO>>O=C([O-])C(=O)[C@@H](O)[C@@H](O)[C@H](O)CO
Status: approved, chemically balanced.

Enzymes curated in Swiss-Prot (9 proteins, 9 organisms):
- Actinobacillus pleuropneumoniae (Haemophilus pleuropneumoniae): hpc, Hydroxypyruvate/pyruvate aldolase (B4XH86; experimental)
- Cupriavidus necator (strain ATCC 17699 / DSM 428 / KCTC 22496 / NCIMB 10442 / H16 / Stanier 337) (Ralstonia eutropha): H16_B1180, Hydroxypyruvate/pyruvate aldolase (Q0K203; experimental)
- Deinococcus radiodurans (strain ATCC 13939 / DSM 20539 / JCM 16871 / CCUG 27074 / LMG 4051 / NBRC 15346 / NCIMB 9279 / VKM B-1422 / R1): DR_A0291, Hydroxypyruvate/pyruvate aldolase (Q9RYM1; experimental)
- Escherichia coli (strain ATCC 8739 / DSM 1576 / NBRC 3972 / NCIMB 8545 / WDCM 00012 / Crooks): hpcH, 4-hydroxy-2-oxo-heptane-1,7-dioate aldolase (B1IS70; experimental)
- Escherichia coli (strain K12): rhmA, 2-keto-3-deoxy-L-rhamnonate aldolase (P76469; experimental)
- Escherichia coli O7:K1 (strain IAI39 / ExPEC): garL, 5-keto-4-deoxy-D-glucarate aldolase (B7NJZ1; experimental)
- Paraburkholderia phytofirmans (strain DSM 17436 / LMG 22146 / PsJN) (Burkholderia phytofirmans): Bphyt_5830, Hydroxypyruvate/pyruvate aldolase Bphyt_5830 (B2TGJ0; experimental)
- Pseudomonas aeruginosa: PA50071_1, Hydroxypyruvate/pyruvate aldolase (A0A081HJP9; experimental)
- Rhizorhabdus wittichii (strain DSM 6014 / CCUG 31198 / JCM 15750 / NBRC 105917 / EY 4224 / RW1) (Sphingomonas wittichii): Swit_5035, Hydroxypyruvate/pyruvate aldolase (A0A9J9HGY6; experimental)

These participants make up RHEA:80051: D-glyceraldehyde + 3-hydroxypyruvate = 2-dehydro-D-galactonate
Comment: Published in: DOI=10.1039/C6GC02652D de Berardinis V., Guerard-Helaine C., Darii E., Bastard K., Helaine V., Mariage A., Petit J.-L., Poupard N., Sanchez-Moreno I., Stam M., Gefflaut T., Salanoubat M., Lemaire M. Expanding the reaction space of aldolases using hydroxypyruvate as a nucleophilic substrate Green Chem. 19:519-526 (2017)
